MNXR189439: cholesterol,hydrogen-donor:oxygen oxidoreductase (25-hydroxylating)

Reaction: AH2 (MNXM1102421) + cholesterol (MNXM726122) + O2 (MNXM735438) = A (MNXM35) + 25-hydroxycholesterol (MNXM740834) + H2O (WATER)
Not balanced or not checked.
Compounds:
- AH2 (MNXM1102421; seedM:cpd11610)
- cholesterol (MNXM726122; chebi:16113), C27H46O, charge 0, SMILES CC(C)CCC[C@@H](C)[C@H]1CC[C@H]2[C@@H]3CC=C4C[C@@H](O)CC[C@]4(C)[C@H]3CC[C@]12C
- O2 (MNXM735438; chebi:15379), O2, charge 0, SMILES O=O
- A (MNXM35; chebi:13193), H4*, charge 0, SMILES [H][*]([H])([H])[H]
- 25-hydroxycholesterol (MNXM740834; chebi:42977), C27H46O2, charge 0, SMILES C[C@H](CCCC(C)(C)O)[C@H]1CC[C@H]2[C@@H]3CC=C4C[C@@H](O)CC[C@]4(C)[C@H]3CC[C@]12C
- H2O (WATER; mnx:WATER), H2O, charge 0, SMILES [H]O[H]
EC numbers: 1.14.99.38 (cholesterol 25-monooxygenase)

The same reaction in each source database:
- ModelSEED rxn07205 (cholesterol,hydrogen-donor:oxygen oxidoreductase (25-hydroxylating); R07218): O2 + Cholesterol + AH2 = H2O + 25-Hydroxycholesterol + A
